Ligand: neurokinin A
Type: peptide

Targets:
1. NK1 receptor [TACR1] (agonist, full agonist; pKi 6.2-9.3; human; PMID 11786503, 8985159, 1311270, 9190866)
2. NK2 receptor (agonist; pEC50 8.9; guinea pig; PMID 2426129)
3. NK2 receptor [TACR2] (agonist, full agonist; pKi 8.0-9.1; human; PMID 11786503, 9190866, 7682062, 11137709)
4. NK3 receptor [TACR3] (agonist, full agonist; pEC50 7.4; human; PMID 1312036)
5. NK3 receptor [Tacr3] (agonist, full agonist; pKi 6.1; mouse; PMID 11226387)
6. NK3 receptor [TACR3] (agonist, full agonist; pKi 5.5-6.3; human; PMID 9190866, 11226387)